Intestinal inflammation, metabolic dysfunction, and CRC development
Helminth-induced immune modulation in colorectal cancer: exploring therapeutic applications. Hongyu Li, et al. Front Immunol. 2025;16(NA). PMC12034720, F1

Mechanisms of intestinal inflammation, metabolic dysfunction, and CRC development. (A) Progression from normal epithelium to CRC, including hyperplasia, formation of small and large adenomatous polyps, progression to severe dysplasia, adenocarcinoma, and ultimately cancer. (B) Role of metabolic dysfunction in CRC. Adipose tissue releases leptin and insulin, activating the PI3K/AKT/mTOR signaling pathway in intestinal cells. This activation promotes tumor cell survival and proliferation, leading to CRC development. (C) Impact of inflammatory bowel disease (IBD) on CRC incidence. Inflammation induces activation of p53 and other key genes related to polyp formation. Chronic inflammation disrupts the balance between proinflammatory and anti-inflammatory substances, promoting DNA damage and resistance to apoptosis. (D) Changes in gut microbiota associated with IBD and metabolic diseases. IBD is associated with increased Bacteroides and Proteobacteria, while metabolic diseases like obesity and diabetes are linked to changes in Firmicutes, Bacteroides, Roseburia, and Faecalibacterium populations. These changes enhance pro-inflammatory conditions, reduce butyrate production, and facilitate the formation of a cancer-prone environment

Candidate Homo sapiens genes, from OCR of the figure and alias matching: LARGE1, TP53, TP63, TP73, AKT1, AKT2, AKT3, CD36, FAT1
